Reaction: 2-Chloro-2,5-dihydro-5-oxofuran-2-acetate <-> 3-Chloro-cis,cis-muconate (SABIO-RK)
Pathways: Chlorocyclohexane and chlorobenzene degradation; Microbial metabolism in diverse environments
KEGG Reaction: R04259